MNXR144387: cytokinin 7-beta-glucosyltransferase

Reaction: N-benzyladenine (MNXM1101859) + UDP-alpha-D-glucose (MNXM1364019) = UDP (MNXM1102128) + N6-Benzyladenine-7-beta-D-glucoside (MNXM168653)
Not balanced or not checked.
EC numbers: 2.4.1.118 (cytokinin 7-beta-glucosyltransferase)

The same reaction in each source database:
- SABIO-RK 13129: UDPglucose + 6-Benzylaminopurine = UDP + N6-Benzyladenine-7-beta-D-glucoside
